TDO2 (Homo sapiens): relations recorded in Comparative Toxicogenomics Database
Pathway Commons computed the links between genes from records about chemicals. Many just mean that two genes share a chemical or a treatment in the cited papers.

TDO2 has its expression controlled by IFNG [PMID 32781018]; NOG [PMID 27188386].
TDO2 is affected by (-)-demecolcine [PMID 23649840]; 1-methyltryptophan [PMID 35687267]; 17beta-estradiol [PMID 20106945, 32145629]; 2,2',4,4'-Tetrabromodiphenyl ether [PMID 23146750]; 2,3,7,8-tetrachlorodibenzodioxine [PMID 20106945, 21215274, 28213091]; 3',5'-cyclic AMP [PMID 32781018]; 3,3',4,4',5-pentachlorobiphenyl [PMID 35618242]; CGP 52608 [PMID 28238834]; CH-223191 [PMID 32781018]; Delta(9)-tetrahydrocannabinol [PMID 26504004]; Gold [PMID 25523186]; Indeno[1,2,3-cd]pyrene [PMID 35687267]; N(alpha)-methyl-L-tryptophan [PMID 31054353]; N-Nitrosopyrrolidine [PMID 32234424]; O-methyleugenol [PMID 32234424]; Resveratrol [PMID 25888808]; aflatoxin B1 [PMID 19770486, 20106945, 22100608, 27153756]; amiodarone [PMID 19774075]; benzo[a]pyrene [PMID 19770486, 22316170, 32234424]; caffeine [PMID 35688186]; cyclosporin A [PMID 20106945, 23830897, 27989131]; cylindrospermopsin [PMID 24921660]; dexamethasone [PMID 25110054]; dioxygen [PMID 19695866]; dorsomorphin [PMID 27188386].
TDO2 is affected by fenofibrate [PMID 25572481]; lead diacetate [PMID 22839698]; lipopolysaccharide [PMID 20884048]; medroxyprogesterone acetate [PMID 32781018]; metformin [PMID 25110054]; naphthoquinone [PMID 23811387]; nickel atom [PMID 25583101]; p-chloromercuribenzoic acid [PMID 26272509, 27188386]; perfluorooctane-1-sulfonic acid [PMID 27153767]; polychlorobiphenyl [PMID 21334430]; progesterone [PMID 18070364]; propanal [PMID 26079696]; sodium arsenite [PMID 29301061]; succimer [PMID 26378955]; sulfasalazine [PMID 20884048]; triclosan [PMID 30510588]; valproic acid [PMID 28001369].
TDO2 is in a complex with RORA.